Thiamine diphosphate biosynthesis in Citrifermentans bemidjiense (strain ATCC BAA-1014 / DSM 16622 / JCM 12645 / Bem) (Geobacter bemidjiensis)

Class: Cofactor biosynthesis

Member: Thiazole synthase, gene thiG (Gbem_0653), UniProt B5ED95, EC 2.8.1.10
  [ThiS sulfur-carrier protein]-C-terminal-Gly-aminoethanethioate + 2-iminoacetate + 1-deoxy-D-xylulose 5-phosphate = [ThiS sulfur-carrier protein]-C-terminal Gly-Gly + 2-[(2R,5Z)-2-carboxy-4-methylthiazol-5(2H)-ylidene]ethyl phosphate + 2 H2O + H(+) [RHEA:26297]
  Location: Cytoplasm
  Function: Catalyzes the rearrangement of 1-deoxy-D-xylulose 5-phosphate (DXP) to produce the thiazole phosphate moiety of thiamine. Sulfur is provided by the thiocarboxylate moiety of the carrier protein ThiS. In vitro, sulfur can be provided by H(2)S.
  Evidence for the pathway: by sequence model
